2-tolidine
Homo sapiens, Comparative Toxicogenomics Database, MeSH C009501

Interactions in context:
- 2-tolidine inhibits the reaction [[6-fluorotestosterone co-treated with Norgestrel] binds to and results in increased activity of AR protein] (PMID 33049310)
- 2-tolidine binds to and results in increased activity of ESR1 protein (PMID 33049310)
- 2-tolidine binds to and results in increased activity of ESR2 protein (PMID 33049310)
- NAT1 protein results in increased activity of 2-tolidine (PMID 15450435)
- 2-tolidine binds to and results in increased activity of NR1I2 protein (PMID 33049310)
- 2-tolidine binds to and results in increased activity of PPARG protein (PMID 33049310)
